A compound

Properties
* Formula: C13H14N2O3
* Exact mass: 246.1004
* Mol weight: 246.26

Reactions
* Acetyl-CoA + D-Tryptophan <=> CoA + this compound (R02481, EC 2.3.1.34)

This compound is N-Acetyl-D-tryptophan.
KEGG compound C03137

Cross-references
* CAS: 2280-01-5
* PubChem: 6026
* ChEBI: 16734
* J-GLOBAL: J207.900C
